Heme (Saccharomyces cerevisiae): relations recorded in KEGG
These relations were computed from reaction records, so a cited paper may support only one of the underlying steps.

Heme is used to produce cytochrome c.
Heme reacts with apocytochrome c.